paraoxon degradation

Source: MetaCyc pathway diagram

Processes:
1. paraoxon + H2O => diethylphosphate + 2 H+ + 4-nitrophenol
   catalysed by: Opd [membrane]

Identifier: PWY-5490
